IFNG (Homo sapiens): relations recorded in NCI Pathway Interaction Database
These relations were computed from reaction records, so a cited paper may support only one of the underlying steps.

IFNG catalyses a step that follows the step catalysed by AGT [PMID 1883394, 8125934, 9846481, 10677043, 11287959, 11355880 and 14 more]; PTP4A3 [PMID 1883394, 8125934, 9846481, 10677043, 11287959, 11355880 and 11 more].
IFNG has its expression controlled by TBX21 [PMID 2504877, 7737303, 8623163, 8700209, 9558063, 10229825 and 7 more].